A drug

[Properties]
* Formula: C1682H2608N472O538S12
* Exact mass: 38410.7875
* Mol weight: 38434.35
* Type: Monoclonal antibody

[Efficacy]
* Anti-inflammatory, Anti-TNF-alpha antibody

[Targets]
* TNF (TNFA, TNFSF2)

[Pathways of the targets]
* MAPK signaling pathway (hsa04010)
* Cytokine-cytokine receptor interaction (hsa04060)
* TGF-beta signaling pathway (hsa04350)

[Interactions]
* Drug interaction

[Class]
* Anti-inflammatory
* DG01985  Disease modifying anti-rheumatic drug (DMARD)
* DG01936  TNF inhibitor

Name of this drug: Ozoralizumab (USAN)
KEGG drug D09944
Also called: Ozoralizumab (genetical recombination) (JAN); Nanozora (TN)

[Classification]
* Therapeutic category of drugs in Japan > 3  Agents affecting metabolism > 39  Other agents affecting metabolism > 399  Miscellaneous > 3999  Others
* Drug groups > Anti-inflammatory > DG01985  Disease modifying anti-rheumatic drug (DMARD) > DG01936  TNF inhibitor
* Drug classes > Immunological agent > DG01936  TNF inhibitor
* Drug classes > Antirheumatic agent > DG01985  Disease modifying anti-rheumatic drug (DMARD)
* Target-based classification of drugs > Signaling molecules and receptors > Cytokines > Tumor necrosis factors > TNF (TNFA, TNFSF2)
* New drug approvals in Japan [br08318.html] > Drugs with new active ingredients
* New drug approvals in the USA, Europe and Japan [br08328.html] > Approval dates by FDA, EMA and PMDA

[Comment]
* Single-domain antibody (nanobody)
* Treatment of inflammation
* Therapeutic category: 3999
* Product: D09944<JP>

[Cross-references]
* CAS: 1167985-17-2
* PubChem: 124490626
